MOXD2P (Homo sapiens): relations recorded in Comparative Toxicogenomics Database

MOXD2P is affected by aflatoxin B1 [PMID 27153756].